Organism: Homo sapiens
Source: UniProt keyword, keyword

Members (8):
- FCGR1A, FCGR1BP, FCGR2A, FCGR2B, FCGR2C, FCGR3A, FCGR3B, FCGRT

Category: IgG-binding protein